Reaction catalysed:
- a di-trans,poly-cis-dolichyl diphosphooligosaccharide + L-asparaginyl-[protein] = N(4)-(oligosaccharide-(1->4)-N-acetyl-beta-D-glucosaminyl-(1->4)-N-acetyl-beta-D-glucosaminyl)-L-asparaginyl-[protein] + a di-trans,poly-cis-dolichyl diphosphate + H(+)
Rhea reactions: a di-trans,poly-cis-dolichyl diphosphooligosaccharide + L-asparaginyl-[protein] = N(4)-(oligosaccharide-(1->4)-N-acetyl-beta-D-glucosaminyl-(1->4)-N-acetyl-beta-D-glucosaminyl)-L-asparaginyl-[protein] + a di-trans,poly-cis-dolichyl diphosphate + H(+) (RHEA:22980); a alpha-D-Glc-(1->2)-alpha-D-Glc-(1->3)-alpha-D-Glc-(1->3)-alpha-D-Man-(1->2)-alpha-D-Man-(1->2)-alpha-D-Man-(1->3)-[alpha-D-Man-(1->2)-alpha-D-Man-(1->3)-[alpha-D-Man-(1->2)-alpha-D-Man-(1->6)]-alpha-D-Man-(1->6)]-beta-D-Man-(1->4)-beta-D-GlcNAc-(1->4)-alpha-D-GlcNAc-diphospho-di-trans,poly-cis-dolichol + L-asparaginyl-[protein] = N(4)-(alpha-D-Glc-(1->2)-alpha-D-Glc-(1->3)-alpha-D-Glc-(1->3)-alpha-D-Man-(1->2)-alpha-D-Man-(1->2)-alpha-D-Man-(1->3)-[alpha-D-Man-(1->2)-alpha-D-Man-(1->3)-[alpha-D-Man-(1->2)-alpha-D-Man-(1->6)]-alpha-D-Man-(1->6)]-beta-D-Man-(1->4)-beta-D-GlcNAc-(1->4)-beta-D-GlcNAc)-L-asparaginyl-[protein] + a di-trans,poly-cis-dolichyl diphosphate + H(+) (RHEA:50348)
Cofactors recorded on its proteins: Mg(2+) (16), Mn(2+) (16)
Pathways recorded on its proteins:
- Protein modification; protein glycosylation (16)

Swiss-Prot proteins (16 in 11 organisms):
- Arabidopsis thaliana (Mouse-ear cress): STT3A (Q93ZY3), STT3B (Q9FX21)
- Bos taurus (Bovine): STT3A (Q2KJI2)
- Caenorhabditis elegans: stt-3 (P46975)
- Canis lupus familiaris (Dog) (Canis familiaris): STT3A (F1PJP5), STT3B (E2RG47)
- Dictyostelium discoideum (Social amoeba): stt3 (Q54NM9)
- Homo sapiens (Human): STT3A (P46977), STT3B (Q8TCJ2)
- Mus musculus (Mouse): Stt3a (P46978), Stt3b (Q3TDQ1)
- Oryza sativa subsp. japonica (Rice): STT3A (Q6F2Z1), STT3B (Q7XQ88)
- Pongo abelii (Sumatran orangutan) (Pongo pygmaeus abelii): STT3A (Q5RCE2)
- Saccharomyces cerevisiae (strain ATCC 204508 / S288c) (Baker's yeast): STT3 (P39007)
- Schizosaccharomyces pombe (strain 972 / ATCC 24843) (Fission yeast): stt3 (O94335)

This is EC 2.4.99.18, dolichyl-diphosphooligosaccharide--protein glycotransferase.
Class: Transferases (EC 2.-.-.-) > Glycosyltransferases (EC 2.4.-.-) > Transferring other glycosyl groups (EC 2.4.99.-)
Comments:
- Occurs in eukaryotes that form a glycoprotein by the transfer of a glucosyl-mannosyl-glucosamine polysaccharide to the side-chain of an L-asparagine residue in the sequence -Asn-Xaa-Ser- or -Asn-Xaa-Thr-(Xaa not Pro) in nascent polypeptide chains.
- The basic oligosaccharide is the tetradecasaccharide Glc3Man9GlcNAc2.
- However, smaller oligosaccharides derived from it and oligosaccharides with additional monosaccharide units attached may be involved.
- Man3GlcNAc2 seems to be common for all of the oligosaccharides involved with the terminal N-acetylglucosamine linked to the protein L-asparagine.
- Occurs on the lumenal face of the endoplasmic reticulum.
- The dolichol involved normally has 14-21 isoprenoid units with two trans double-bonds at the omega end, and the rest of the double-bonds in cis form.
- Formerly EC 2.4.1.119.
